A biochemical reaction

Equation:
p-Coumaroyl-D-glucose + Cyanidin 3-O-(6''-glucosyl-2''-xylosylgalactoside) <=> beta-D-Glucose + Cyanidin 3-O-[6-O-(6-O-4-hydroxycinnamoyl-beta-D-glucosyl)-2-O-beta-D-xylosyl-beta-D-galactoside]

Compounds:
beta-D-Glucose (C00221, C6H12O6)
Cyanidin 3-O-(6''-glucosyl-2''-xylosylgalactoside) (C08612, C32H39O20)
p-Coumaroyl-D-glucose (C16827, C15H18O8)
Cyanidin 3-O-[6-O-(6-O-4-hydroxycinnamoyl-beta-D-glucosyl)-2-O-beta-D-xylosyl-beta-D-galactoside] (C20460, C41H45O22)

Substrate-product pairs:
Cyanidin 3-O-(6''-glucosyl-2''-xylosylgalactoside) / Cyanidin 3-O-[6-O-(6-O-4-hydroxycinnamoyl-beta-D-glucosyl)-2-O-beta-D-xylosyl-beta-D-galactoside] (RC00041)
beta-D-Glucose / p-Coumaroyl-D-glucose (RC00055)

The reaction described above: 1-O-(4-hydroxycinnamoyl)-beta-D-glucose:cyanidin 3-O-(6-O-beta-D-glucosyl-2-O-beta-D-xylosyl-beta-D-galactoside) 6'''-O-(4-hydroxycinnamoyl)transferase
KEGG reaction R10236

Enzymes:
cyanidin 3-O-(6-O-glucosyl-2-O-xylosylgalactoside) 6'''-O-hydroxycinnamoyltransferase (EC 2.3.1.213)

Cross-references:
RHEA: 35402
